Pathway figure: Interplay between Autophagy and Herpes Simplex Virus Type 1: ICP34.5, One of the Main Actors
Paper: Interplay between Autophagy and Herpes Simplex Virus Type 1: ICP34.5, One of the Main Actors. Inés Ripa, et al. Int J Mol Sci. 2022 Nov;23(21):13643. PMC9655901, F3
Automatic matches of the figure's words to Homo sapiens gene names (unchecked): CGAS, TBK1, IRF3, MAVS, PCNA, KEAP1, C1QBP
Automatic matches of the figure's words to Mus musculus gene names (unchecked): Cgas, Tbk1, Irf3, Mavs, Pcna, Keap1, C1qbp

Caption: Functions of ICP34.5 in HSV-1 infected cells. Functions of ICP34.5 can be classified according to the cellular location of the protein, which shuttles between the cytoplasm and the nucleus. The amino and the carboxyl domains of ICP34.5 play different roles in infected cells. The C-terminus prevents the translational arrest by the binding of PP1α and the subsequent dephosphorylation of elF2α. The N-terminus is involved in the suppression of Beclin-1-autophagy, the degradation of the nuclear lamina to facilitate nucleocapsid egress from the nucleus, and the blockade of IFN response by the inhibition of the dsDNA-sensing pathway. The full-length protein plays a role in virus replication in non-dividing cells, in the prevention of DCs maturation, and in the suppression of the IFN response by blocking the RNA-sensing pathway.
